L-lactate-mediated lactylation
Beyond a metabolite: lactate and lactylation in lung diseases. Ying Wang, et al. Respir Res. 2026 Feb 6;27(NA). PMC12973599, F2

L-lactate-mediated lactylation. KL−la typically initiates when lactate is converted into Lactyl-CoA, which subsequently transfers lactoyl groups to target proteins via “writer” proteins (AARS1/2, P300/CBP, GCN5, TIP60, KAT5/8, HBO1, P300/GTPSCS and YiaC). This dynamic regulation involves not only writers but also “reader” proteins that recognize and bind to lactylated residues (Brg1 and DPF2), as well as “eraser” enzymes that remove lactyl groups to restore the protein’s original state (HDAC1-3, SIRT1/3/6 and CobB). Together, these mechanisms enable KL−la to function as a key metabolic signaling pathway, linking cellular lactate levels to diverse physiological and pathological processes, such as inflammation, angiogenesis, metabolic disorder, fibrosis, cell death and immune dysfunction

Possible Homo sapiens genes, matched automatically to the figure's text: KAT5, DPF2, HDAC3, HDAC2, HDAC1, SIRT1, TF, HIF1A, YY1, IKZF1, MDH2, FASN, PFKFB3, GPD2
